Relations of Homo sapiens NOS2 in PhosphoSitePlus, through Pathway Commons

NOS2 has its phosphorylation controlled by MAPK3 [PMID 17804409]; SRC [PMID 16116474, 19470583, 19875457, 23312004].